MNXR150999: (9Z,12Z,15Z,18Z,21Z)-tetracosapentaenoyl-CoA,ferrocytochrome-b5:oxygen oxidoreductase (6,7 cis-dehydrogenating)

Reaction: (9Z,12Z,15Z,18Z,21Z)-tetracosapentaenoyl-CoA + 2 Ferrocytochrome b5 + O2 = (6Z,9Z,12Z,15Z,18Z,21Z)-tetracosahexaenoyl-CoA + 2 Ferricytochrome b5 + 2 H2O
Not balanced or not checked.
Compounds:
- (9Z,12Z,15Z,18Z,21Z)-tetracosapentaenoyl-CoA (MNXM1104016; chebi:74083), C45H68N7O17P3S, charge -4, SMILES CC/C=C\C/C=C\C/C=C\C/C=C\C/C=C\CCCCCCCC(=O)SCCNC(=O)CCNC(=O)[C@H](O)C(C)(C)COP(=O)([O-])OP(=O)([O-])OC[C@H]1O[C@@H](N2C=NC3=C2N=CN=C3N)[C@H](O)[C@@H]1OP(=O)([O-])[O-]
- Ferrocytochrome b5 (MNXM726616; keggC:C00999)
- O2 (MNXM735438; chebi:15379), O2, charge 0, SMILES O=O
- (6Z,9Z,12Z,15Z,18Z,21Z)-tetracosahexaenoyl-CoA (MNXM1104667; chebi:74086), C45H66N7O17P3S, charge -4, SMILES CC/C=C\C/C=C\C/C=C\C/C=C\C/C=C\C/C=C\CCCCC(=O)SCCNC(=O)CCNC(=O)[C@H](O)C(C)(C)COP(=O)([O-])OP(=O)([O-])OC[C@H]1O[C@@H](N2C=NC3=C2N=CN=C3N)[C@H](O)[C@@H]1OP(=O)([O-])[O-]
- Ferricytochrome b5 (MNXM726598; keggC:C00996)
- H2O (WATER; mnx:WATER), H2O, charge 0, SMILES [H]O[H]
EC numbers: 1.14.19.3 (acyl-CoA 6-desaturase)

The same reaction in each source database:
- KEGG R11110 ((9Z,12Z,15Z,18Z,21Z)-tetracosapentaenoyl-CoA,ferrocytochrome-b5:oxygen oxidoreductase (6,7 cis-dehydrogenating)): (9Z,12Z,15Z,18Z,21Z)-Tetracosapentaenoyl-CoA + 2 Ferrocytochrome b5 + Oxygen + 2 H+ <=> (6Z,9Z,12Z,15Z,18Z,21Z)-Tetracosahexaenoyl-CoA + 2 Ferricytochrome b5 + 2 H2O
